qoxA to qoxD operon
Bacillus subtilis 168, SubtiWiki

Genes in order:
1. qoxA (BSU_38170): cytochrome aa3 quinol oxidase (subunit II)
2. qoxB (BSU_38160): cytochrome aa3 quinol oxidase (subunit I)
3. qoxC (BSU_38150): cytochrome aa3 quinol oxidase (subunit III)
4. qoxD (BSU_38140): cytochrome aa3 quinol oxidase (subunit IV)

Translation control: citB
Negative regulation: stringent response
